Reaction: an immunoglobulin IgA1 (MNXM11858) + H2O (WATER) = fragments of immunoglobulin IgA1 (MNXM17884)
Not balanced or not checked.
Compounds:
- an immunoglobulin IgA1 (MNXM11858; metacycM:immunoglobulin-IgA1-)
- H2O (WATER; mnx:WATER), H2O, charge 0, SMILES [H]O[H]
- fragments of immunoglobulin IgA1 (MNXM17884; metacycM:fragments-of-immunoglobulin-IgA1-)

The same reaction in each source database:
- MetaCyc: H2O + an immunoglobulin IgA1 => fragments of immunoglobulin IgA1

Names: IgA-specific metalloendopeptidase
EC numbers: 3.4.24.13 (IgA-specific metalloendopeptidase)
Source identifiers: MetaCyc 3.4.24.13-RXN
MetaNetX MNXR115530
